Organism: Homo sapiens

Receptors in cell-cell communication lists:
1. GABBR1 (Gamma-aminobutyric acid type B receptor subunit 1): listed by CellChatDB v2; GABA-B signalling; non-protein signaling; PMID 32871173, 30541966
2. GABBR2 (Gamma-aminobutyric acid type B receptor subunit 2): listed by CellChatDB v2; GABA-B signalling; non-protein signaling; PMID 32871173, 30541966
3. GABRA1+GABRB2: listed by CellChatDB v2; GABA-A signalling; non-protein signaling; PMID 34417930, 23038269
4. GABRA1+GABRB2+GABRD: listed by CellChatDB v2; GABA-A signalling; non-protein signaling; PMID 34417930, 23038269
5. GABRA1+GABRB2+GABRG2: listed by CellChatDB v2; GABA-A signalling; non-protein signaling; PMID 34417930, 23038269
6. GABRA1+GABRB3: listed by CellChatDB v2; GABA-A signalling; non-protein signaling; PMID 34417930, 23038269
7. GABRA1+GABRB3+GABRG2: listed by CellChatDB v2; GABA-A signalling; non-protein signaling; PMID 34417930, 23038269
8. GABRA2+GABRB3+GABRG2: listed by CellChatDB v2; GABA-A signalling; non-protein signaling; PMID 34417930, 23038269
9. GABRA3+GABRB3+GABRE: listed by CellChatDB v2; GABA-A signalling; non-protein signaling; PMID 34417930, 23038269
10. GABRA3+GABRB3+GABRG2: listed by CellChatDB v2; GABA-A signalling; non-protein signaling; PMID 34417930, 23038269
11. GABRA3+GABRB3+GABRQ: listed by CellChatDB v2; GABA-A signalling; non-protein signaling; PMID 34417930, 23038269
12. GABRA4+GABRB2+GABRD: listed by CellChatDB v2; GABA-A signalling; non-protein signaling; PMID 34417930, 23038269
13. GABRA4+GABRB3+GABRD: listed by CellChatDB v2; GABA-A signalling; non-protein signaling; PMID 34417930, 23038269
14. GABRA4+GABRB3+GABRG2: listed by CellChatDB v2; GABA-A signalling; non-protein signaling; PMID 34417930, 23038269
15. GABRA5+GABRB3+GABRG2: listed by CellChatDB v2; GABA-A signalling; non-protein signaling; PMID 34417930, 23038269
16. GABRA6+GABRB3+GABRD: listed by CellChatDB v2; GABA-A signalling; non-protein signaling; PMID 34417930, 23038269
17. GABRA6+GABRB3+GABRG2: listed by CellChatDB v2; GABA-A signalling; non-protein signaling; PMID 34417930, 23038269

Ligand: SLC6A1+GAD1